DNA polymerase IV
KEGG ortholog K02346
Symbol: dinB
EC: 2.7.7.7

Functional classification
  KEGG Orthology (KO) > Brite Hierarchies > Protein families: genetic information processing > DNA repair and recombination proteins
  Enzymes > 2. Transferases > 2.7  Transferring phosphorus-containing groups > 2.7.7  Nucleotidyltransferases > 2.7.7.7  DNA-directed DNA polymerase
  DNA repair and recombination proteins > Prokaryotic type > TLS (translesion DNA synthesis) factors > Y-family DNA polymerases
  DNA polymerases [br01612.html] > DNA polymerases in prokaryotes, eukaryotes and viruses

Genes in model organisms
  Escherichia coli K-12 MG1655: dinB
  Bacillus subtilis subsp. subtilis 168: yqjW, yqjH
  Mycobacterium tuberculosis H37Rv: dinX, dinP
  Pseudomonas aeruginosa PAO1: dinB

Cross-references
  COG: COG0389
  GO: 0003887

References
  Napolitano R et al. All three SOS-inducible DNA polymerases (Pol II, Pol IV and Pol V) are involved in induced mutagenesis. EMBO J 19:6259-65 (2000) doi:10.1093/emboj/19.22.6259
  McKenzie GJ et al. SOS mutator DNA polymerase IV functions in adaptive mutation and not adaptive amplification. Mol Cell 7:571-9 (2001) doi:10.1016/S1097-2765(01)00204-0
